Equation: N,N-dimethylglycine + S-adenosyl-L-methionine = glycine betaine + S-adenosyl-L-homocysteine + H(+)
Left side:
- N,N-dimethylglycine [N,N-dimethylglycine zwitterion]: CHEBI:58251; formula C4H9NO2, charge 0; SMILES C[NH+](C)CC(=O)[O-]
- S-adenosyl-L-methionine [S-adenosyl-L-methionine zwitterion]: CHEBI:59789; formula C15H23N6O5S, charge 1; SMILES C[S+](CC[C@H]([NH3+])C(=O)[O-])C[C@H]1O[C@@H](n2cnc3c(N)ncnc32)[C@H](O)[C@@H]1O
Right side:
- glycine betaine: CHEBI:17750; formula C5H11NO2, charge 0; SMILES C[N+](C)(C)CC(=O)[O-]
- S-adenosyl-L-homocysteine [S-adenosyl-L-homocysteine zwitterion]: CHEBI:57856; formula C14H20N6O5S, charge 0; SMILES Nc1ncnc2c1ncn2[C@@H]1O[C@H](CSCC[C@H]([NH3+])C(=O)[O-])[C@@H](O)[C@H]1O
- H(+) [hydron]: CHEBI:15378; formula H, charge 1; SMILES [H+]
Reaction SMILES (left to right): C[NH+](C)CC(=O)[O-].C[S+](CC[C@H]([NH3+])C(=O)[O-])C[C@H]1O[C@@H](N2C=NC3=C2N=CN=C3N)[C@H](O)[C@@H]1O>>C[N+](C)(C)CC(=O)[O-].NC1=NC=NC2=C1N=CN2[C@@H]1O[C@H](CSCC[C@H]([NH3+])C(=O)[O-])[C@@H](O)[C@H]1O.[H+]
Status: approved, chemically balanced.

Enzymes curated in Swiss-Prot (4 proteins, 4 organisms):
- Actinopolyspora halophila: (Q9KJ20; physiological direction left-to-right; experimental; PMID:10896953)
- Aphanothece halophytica: (Q83WC3; physiological direction left-to-right; experimental; PMID:12466265)
- Halorhodospira halochloris (Ectothiorhodospira halochloris): (Q9KJ21; physiological direction left-to-right; experimental; PMID:10896953, PMID:11319079)
- Parasynechococcus marenigrum (strain WH8102): bsmB (Q7U4Z9; physiological direction left-to-right; experimental; PMID:17019606)

Literature: PMID:10896953, PMID:12466265, PMID:11319079, PMID:17019606

Enzyme classification: EC 2.1.1.161, dimethylglycine N-methyltransferase
Gene Ontology function: GO:0052729 dimethylglycine N-methyltransferase activity
Cross-references: MetaCyc RXN-9680; KEGG R07244
Comment: RHEA:10072 part of RHEA:32467 RHEA:10072 part of RHEA:32475
Rhea entry RHEA:10072.
